Tricarboxylic acid cycle in Bartonella taylorii

Class: Carbohydrate metabolism

Sub-pathway: isocitrate from oxaloacetate
Step 1 of 2: Citrate synthase, gene gltA, UniProt Q59258, EC 2.3.3.16
  oxaloacetate + acetyl-CoA + H2O = citrate + CoA + H(+) [RHEA:16845]
